A biochemical reaction

## Equation
ATP + L-Xylulose <=> ADP + L-Xylulose 5-phosphate

## Compounds
ATP (C00002, C10H16N5O13P3)
ADP (C00008, C10H15N5O10P2)
L-Xylulose (C00312, C5H10O5)
L-Xylulose 5-phosphate (C03291, C5H11O8P)

## Substrate-product pairs
ATP / ADP (RC00002)
L-Xylulose / L-Xylulose 5-phosphate (RC00538)

## Pathways
Pentose and glucuronate interconversions (map00040)
Metabolic pathways (map01100)

Name of this reaction: ATP:L-xylulose 5-phosphotransferase
KEGG reaction R01901

## Enzymes
L-xylulokinase (EC 2.7.1.53)

## Orthologs
L-xylulokinase (lyxK, K00880): E. coli lyxK

## Cross-references
RHEA: 18872
